RAB10 from tumor-derived exosomes interacts with IFNAR1 on macrophages, inhibiting the JAK1-STAT1 pathway and subsequent M1 polarization
Exosome RAB10 inhibits JAK1/STAT1 to hinder macrophage M1 polarization and promote tumor immune escape. Tang Guohui, et al. Cell Commun Signal. 2026;24(NA). PMC12918282, F8

RAB10 from tumor-derived exosomes interacts with IFNAR1 on macrophages, inhibiting the JAK1-STAT1 pathway and subsequent M1 polarization. This impairs CD8⁺ T cell activation, fostering an immunosuppressive microenvironment

Possible Homo sapiens genes, matched automatically to the figure's text: IFNAR1, RAB10, STAT1
